Pathway: coenzyme F420 biosynthesis
Organism: Mycobacterium leprae (strain Br4923)

Class: Cofactor biosynthesis

Member: Phosphoenolpyruvate guanylyltransferase, gene fbiD (MLBr01680), UniProt B8ZS07, EC 2.7.7.105
  phosphoenolpyruvate + GTP + H(+) = enolpyruvoyl-2-diphospho-5'-guanosine + diphosphate [RHEA:30519]
  Function: Guanylyltransferase that catalyzes the activation of phosphoenolpyruvate (PEP) as enolpyruvoyl-2-diphospho-5'-guanosine, via the condensation of PEP with GTP. It is involved in the biosynthesis of coenzyme F420, a hydride carrier cofactor.
  Evidence for the pathway: by sequence model
